Mechanisms by which MPs disrupt the GBA
From the Gut to the Brain: Microplastic‐Associated Neurovascular Dysfunction and Implications for Stroke Risk. Hongxing Wang, et al. Adv Sci (Weinh). 2026 Feb;13(11). PMC12931244, F2

Mechanisms by which MPs disrupt the GBA. Ingested MPs disturb gut microbiota balance by reducing beneficial genera (e.g., Lactobacillus, Bifidobacterium, Akkermansia) and enriching pro‐inflammatory bacteria (e.g., Proteobacteria, Escherichia–Shigella), leading to decreased SCFAs and elevated LPS. These changes impair mucus secretion and tight‐junction proteins (ZO‐1, occludin, claudin‐1), producing a “leaky‐gut” state and systemic inflammation. Circulating cytokines (IL‐6, TNF‐α, IL‐1β) and LPS activate the TLR4/NF‐κB and MAPK pathways, damage the blood–brain barrier, and trigger microglial M1 polarization and neuroinflammation via humoral and vagal‐nerve routes, collectively increasing stroke susceptibility. Created with BioRender

Possible Homo sapiens genes, matched automatically to the figure's text: IRF6, IL1A, IL1B, TNF, IL6
